Candidate Homo sapiens genes, from OCR of the figure and alias matching: BCR, BTK, SYK, TLR9, TLR7, BLNK, LYN, BANK1, BLK, BIK, MYD88, DOCK8, IRF3, IRF7, IRF5, IRAK4, IRAK1, PLCG2, TRAF6, UNC93B1, STAT3
Candidate Mus musculus genes, from OCR of the figure and alias matching: Bcr, Btk, Syk, Tlr9, Tlr7, Blnk, Lyn, Fcr, ag, Bank1, Blk, Myd88, Dock8, Irf3, Irf7, Irf5, Irak4, Irak1, Plcg2, Traf6, Unc93b1, Stat3

Caption: TLR7/TLR9 and B cell receptor (BCR) ligands incite B cell signaling cascades. (A) Depiction of how immunogenic extracellular nucleic acid (NA) antigens are internalized to activate endosomal TLR7 and TLR9. NA antigens comprising double-stranded deoxyribonucleic acid (dsDNA) or single-stranded ribonucleic acid (ssRNA) or synthetic analog reach the endosomal compartment via any of the following potential mechanisms: (1) membrane uptake of immune complex (IC) (NA protein or antibody); (2) diffusion (synthetic compounds or oligonucleotides), or (3) BCR- or Fc receptor (FcR)-mediated internalization when either is recognized directly. Once internalized, the NA component of the IC binds the appropriate toll-like receptor (TLR) molecule, initiating dimerization and signal transduction. TLR7/TLR9 and BCR pathway stimulation leads to the activation of nuclear factors and to transcription of additional activation genes, such as mediators of proliferation and effector cytokines. Trafficking of TLR7 and TLR9 from the endoplasmic reticulum to endosomal compartments is tightly regulated by the chaperone protein, UNC93B1. (B) The major molecular activators immediately downstream of the BCR and TLR7/TLR9 and molecular points of crosstalk between the two signaling pathways. On the left-hand side, initial activation of TLR7/TLR9 by NA in the endosome leads to the recruitment and binding of MyD88 to their intracellular domains. This TLR7/TLR9 activation leads to Myddosome complex composed of MyD88, IRAK1, IRAK4, and subsequent recruitment of TNF receptor-associated factor 6 (TRAF6), each activated sequentially. Ubiquitinated TRAF6 associates with and polyubiquitinates the TAK1 complex (including proteins TAB 1 and TAB 2, not depicted). TAK1 then undergoes autophosphorylation, initiating the MAPK or NFκB pathways. These pathways can each result in the activation of important transcription factors including NFκB, AP-1, and IRFs (3, 5, and 7) that govern B cell fate. On the right-hand side, BCR ligation activates proximal kinase proteins including Lyn, Blk, Syk, and Btk. These kinases phosphorylate adaptor molecules including, BLNK, BCAP, and BANK1, which function as scaffolding proteins and allow for the many divergent pathways activated downstream of BCR including PLCγ2, MAPK, PI3K, and NFκB pathways. Molecules known to convey crosstalk between the BCR–TLR pathways upon ligation by NA-ICs include Lyn, Syk, Btk, BANK1, BCAP, TAK1, and DOCK8. The proposed mechanism of positive or negative regulation of TLR signaling is shown. Key: arrows = activation; multiple arrows = indirect activation; perpendicular lines = inhibition; broken lines = unknown in B cells because published work done on non-B cells; solid lines = protein association; gray broken arrow = contradictory regulation of TLR signaling; circled question-mark = mechanism of TLR regulation unknown. Abbreviations: Lyn, Lck/Yes-related novel protein tyrosine kinase; Blk, B-lymphoid tyrosine kinase; Syk, spleen tyrosine kinase; Btk, Bruton tyrosine kinase; BLNK, B cell linker protein; BCAP, B cell adaptor for phosphoinositide 3-kinase; BANK1, B cell scaffold protein with ankyrin repeats 1; PLCγ2, phosphoinositide-specific C phospholipase gamma 2; PI3K, phosphatidylinositol-4,5-bisphosphate 3-kinase; TAK1, TGFβ-activated kinase 1; MAPK, mitogen-activated kinase; MyD88, myeloid differentiation primary response gene 88; IRAK, interleukin-1 receptor-associated kinase; TRAF, TNF receptor-associated factor; IRF, interferon regulator factor.
Paper: TLR7/TLR9- and B Cell Receptor-Signaling Crosstalk: Promotion of Potentially Dangerous B Cells. Amy N. Suthers, et al. Front Immunol. 2017;8:775. PMC5507964, F1
Pathway figure: TLR7/TLR9 and B cell receptor (BCR) ligands incite B cell signaling cascades
